epha3 (ZFIN:ZDB-GENE-010724-10)
GO-CAM causal activity model. Organism: Danio rerio.

Annotated activities:
- epha3 acts causally upstream of or within somitogenesis [mutant phenotype: PMID 10381569]
- epha3 acts causally upstream of or within mesoderm migration involved in gastrulation [mutant phenotype: PMID 10381569]